EC 3.1.1.2: arylesterase (BRENDA) (part 9 of 10)
Reaction: a phenyl acetate + H2O = a phenol + acetate

Storage:
- -20°C; Sinorhizobium meliloti 1021 [Hwang 2010]
- 4°C, 2 weeks; Homo sapiens [Otto 2010]
- 4°C, 50 mM Tris buffer, 50 mM NaCl, 1 mM CaCl2, 0.1% tergitol, pH 8.0, 1 month; Homo sapiens, synthetic construct [Renault 2010]
- 4°C, 6 months, less than 15% loss of activity; Homo sapiens [Draganov 2005]
- 4°C, purified enzyme is quite stable, showing no decrease in specific activity after storage for 1 month; Rattus norvegicus [Rodrigo 2003]
- 4°C, purified PON1 in DEAE buffer, at least two weeks, remains stable; Homo sapiens [Kanamori-Kataoka 2009]
- 4°C, purified recombinant enzyme in 20 mM Tris pH 7.7, 1 mM CaCl2, at least one month, remains stable; Homo sapiens [Stevens 2008]
- 4°C, purified recombinant PON1 preparations typically lose about 20% of the arylesterase activity within the first month after purification, compared with less than 10% loss for the enzyme purified from serum. There is no further significant loss of the PON1 activity afterward, suggesting the existence of two pools in the purified PON1, a labile one and a stable one; Homo sapiens [Draganov 2005]
- 4°C, the enzyme activity is significantly lower after 48 h as well as after 1, 2 and 4 weeks storage when compared to enzyme activities assayed in fresh serum; Homo sapiens [Bizon 2018]
- 4°C, the purified rPON1A maintains stability for several months when stored in the presence of 0.1% Tergitol NP-10 and 1 mM CaCl2; Homo sapiens [Brushia 2001]

Organic solvents:
- organic solvents addition (acetone, acetonitrile, iso-propanol, ethanol, methanol, dimethyl sulfoxide, and dimethyl formamide) is not suitable for improvement of enzyme reaction through increase of substrate solubility; Archaeoglobus fulgidus [Kim 2008]
- the addition of organic solvents, such as methanol, ethanol, acetonitrile, acetone, DMSO, and propanol, had little effect on activity when used at 5% and 10% (v/v); Gluconobacter oxydans [Inmaculada 2016]
- Acetone (10% v/v, 93% residual activity); Gluconobacter oxydans [Navarro-Gonzalez 2012]
- Acetone (in the presence of 40% (v/v) acetone, the cross-linked enzyme aggregate maintains 80% activity while the native enzyme totally loses its activity); Gluconobacter oxydans [Inmaculada 2016]
- acetonitrile (10% v/v, 95% residual activity); Gluconobacter oxydans [Navarro-Gonzalez 2012]
- acetonitrile (in the presence of 40% (v/v) acetonitrile, the cross-linked enzyme aggregate maintains 33% activity); Gluconobacter oxydans [Inmaculada 2016]
- dimethyl sulfoxide (10% v/v, 90% residual activity, 40% v/v, 45% residual activity); Gluconobacter oxydans [Navarro-Gonzalez 2012]
- DMSO (in the presence of 40% (v/v) DMSO, the cross-linked enzyme aggregate maintains 73% activity); Gluconobacter oxydans [Inmaculada 2016]
- Ethanol (10% v/v, 92% residual activity); Gluconobacter oxydans [Navarro-Gonzalez 2012]
- Ethanol (4%, 150% of initial activity, 12%, 120% of intial activity); Lactiplantibacillus plantarum [Esteban-Torres 2014]
- Ethanol (with 40% (v/v) ethanol, the cross-linked enzyme aggregate retains 100% activity, whereas the free enzyme loses its activity); Gluconobacter oxydans [Inmaculada 2016]
- Methanol (10% v/v, 90% residual activity, 40% v/v, 57% residual activity); Gluconobacter oxydans [Navarro-Gonzalez 2012]
- propanol (10% v/v, 90% residual activity); Gluconobacter oxydans [Navarro-Gonzalez 2012]
- propanol (in the presence of 40% (v/v) propanol, the cross-linked enzyme aggregate maintains 11% activity); Gluconobacter oxydans [Inmaculada 2016]
- Triton X-100 (1060% relative activity in the presence of 1% (v/v) Triton X-100); Archaeoglobus fulgidus [Kim 2008]
- Triton X-100 (after incubation for 60 min with Triton X-100 the enzyme activity is remarkably decreased with increasing temperature and concentration); Saccharolobus solfataricus [Park 2008]
- Triton X-15 (210% relative activity in the presence of 1% (v/v) Triton X-15); Archaeoglobus fulgidus [Kim 2008]
- Triton X-165 (1749% relative activity in the presence of 1% (v/v) Triton X-165); Archaeoglobus fulgidus [Kim 2008]
- Triton X-305 (1628% relative activity in the presence of 1% (v/v) Triton X-305); Archaeoglobus fulgidus [Kim 2008]
- Triton X-45 (662% relative activity in the presence of 1% (v/v) Triton X-45); Archaeoglobus fulgidus [Kim 2008]
- Tween 20 (1396% relative activity in the presence of 1% (v/v) Tween 20); Archaeoglobus fulgidus [Kim 2008]
- Tween 40 (1306% relative activity in the presence of 1% (v/v) Tween 40); Archaeoglobus fulgidus [Kim 2008]
- Tween 60 (1396% relative activity in the presence of 1% (v/v) Tween 60); Archaeoglobus fulgidus [Kim 2008]
- Tween 80 (1339% relative activity in the presence of 1% (v/v) Tween 80); Archaeoglobus fulgidus [Kim 2008]
- urea (the purified enzyme shows high stability against urea); Saccharolobus solfataricus [Park 2008]

Crystal structure:
- in complex with diethyl 4-methylbenzylphosphonate; Brevundimonas diminuta [Vanhooke 1996]
- microbatch method under oil, using 0.2 M magnesium formate as a precipitant; Sinorhizobium meliloti [Hwang 2011]
- of mutant rePON1-G2E6; Oryctolagus cuniculus [Harel 2004]
- phosphate ion is bound to the catalytic calcium in the structure of crystallized recombinant G2E6; synthetic construct [Renault 2010]

Cloning:
- a high level of recombinant hPON1 type A (rPON1A) is produced by Hi-5 insect cells. A fraction is secreted into the cell culture medium, but the majority remains associated with the host insect cells; Homo sapiens [Brushia 2001]
- application of directed evolution in achieving functional expression of PON1 and PON3 in Escherichia coli culture and a dramatic increase in their hydrolytic proficiency toward the fluorogenic organophosphate substrate 7-O-diethylphosphoryl-3-cyano-7-hydroxycoumarin. The powerful tool of directed evolution opens new prospects for improving their phosphotriesterase activity toward other hazardous organophosphates and toward catalytic activities related to the prevention of atherosclerosis; Homo sapiens [Aharoni 2004]
- bacterially expressed chimeric G2E6; synthetic construct [Renault 2010]
- directed evolution of phosphotriesterase from Pseudomonas diminuta for heterologous expression in Escherichia coli results in stabilization of the metal-free state; Brevundimonas diminuta [Roodveldt 2005]
- expressed from Trichoplusia ni larvae; Homo sapiens [Otto 2010]
- expressed in baculovirus system in Hi5 insect cells; Homo sapiens [Liu 2008]
- expressed in Drosophila melanogaster; Homo sapiens [Stoltz 2008]
- expressed in Escherichia coli; Homo sapiens, Archaeoglobus fulgidus [Moren 2008, Kim 2008, Stevens 2008]
- expressed in Escherichia coli BL21(DE3) cells; Saccharolobus solfataricus, uncultured organism, Homo sapiens [Park 2008, Wang 2011, Tripathy 2017]
- expressed in Escherichia coli BL21-Gold(DE3) cells; Pseudomonas oleovorans [Haernvall 2017]
- expressed in Escherichia coli XL1-Blue cells; Sinorhizobium meliloti [Hwang 2011]
- expressed in HEK-293 cells; Mus musculus [Chang 2008]
- expressed in Trichoplusia ni larvae; Homo sapiens [Valiyaveettil 2010, Valiyaveettil 2011b]
- expression in Escherichia coli; Homo sapiens, Sulfolobus islandicus, Gluconobacter oxydans, Lactiplantibacillus plantarum [Lu 2006, Hiblot 2012, Bajaj 2014, Navarro-Gonzalez 2012, Esteban-Torres 2014]
- expression of PON3 in Spodoptera frugiperda Sf9 cells using the baculovirus expression system; Homo sapiens [Lu 2005]
- gene estA, DNA and amino acid sequence determination and analysis, expression in Escherichia coli DH5alpha as C-terminally HIs-tagged protein; Lactobacillus helveticus [Fenster 2000]
- gene estB, DNA and amino acid sequence determination and analysis, expression as His-tagged protein in Escherichia coli; Lacticaseibacillus casei [Fenster 2003]
- gene PON1, genotyping, naturally occuring polymorphisms in the gene coding and the promoter regions affect the activity and the enzyme level; Homo sapiens [Sirivarasai 2007]
- gene PON1, recombinant expression of wild-type and mutant enzymes in Escherichia coli strain Origami B (DE3); Oryctolagus cuniculus [Le 2015]
- genotyping of naturally occuring polymorphisms, allele frequency determination; Homo sapiens [Sirivarasai 2007]
- heterologously expressed in Escherichia coli; Vulcanisaeta moutnovskia [Kallnik 2014]
- overexpression in Escherichia coli; Vibrio mimicus [Lee 1997]
- PCR product inserted into pQE30 vector and expressed in Escherichia coli XL1-Blue; Sinorhizobium meliloti 1021 [Hwang 2010]
- the recombinant enzyme is expressed in Trichoplusia ni High Five insect cells; Homo sapiens [Draganov 2005]

Purification:
- 2 forms, pI 4.9 form and pI 5.9 form; Cavia porcellus [Bosmann 1972]
- 7300fold; Triticum aestivum [Cummins 2001]
- ammonium sulfate precipitation, column chromatography, gel filtration; Sinorhizobium meliloti [Hwang 2011]
- ammonium sulfate precipitation, DEAE-Trisacryl M column chromatography, Sephacryl S300HR gel filtration, and Cibacron Blue 3GA gel filtration; Homo sapiens [Bayrak 2011]
- ammonium sulfate precipitation, Q Sepharose column chromatography, and Superdex 75 gel filtration; uncultured organism [Wang 2011]
- anion-exchange chromatography and concanavalin-A chromatography; Homo sapiens [Liu 2008]
- blue agarose affinity chromatography and HiTrap DEAE column chromatography; Homo sapiens [Kanamori-Kataoka 2009]
- by different types of chromatographies; Homo sapiens [Nguyen 2009]
- by immobilized metal-ion affinity chromatography; Homo sapiens [Otto 2010]
- by pseudo-affinity chromatography and gel filtration; Homo sapiens [Renault 2010]
- by sonication and on Ni-NTA affinity resin; Sinorhizobium meliloti 1021 [Hwang 2010]
- by Triton-X-100-treatment, ammonium sulfate precipitation, cholesterol-conjugated magnetic nanoparticles and gel filtration, at 4°C, to homogeneity, 515fold with 73% yield; Homo sapiens [Samra 2010]
- ceramic HA column chromatography, DEAE-Sepharose column chromatography, Sephadex G-25 gel filtration, and tert-butyl Sepharose column chromatography; Homo sapiens [Stevens 2008]
- Cibacron Blue 3GA-agarose column chromatography, DEAE-Sepharose column chromatography, gel filtration, and Sepharose CL-6B column chromatography; Homo sapiens, Oryctolagus cuniculus [Valiyaveettil 2011b]
- co-purification of PON1 and phosphate binding protein from high-density-lipoprotein-particles using hydroxyapatite chromatography, method development; Homo sapiens [Renault 2006]
- DEAE-Sepharose column chromatography, Concanavalin A-Sepharose column chromatography, and Sepharose CL-6B gel filtration; Homo sapiens, Oryctolagus cuniculus [Valiyaveettil 2010]
- HisTrap column chromatography; Pseudomonas oleovorans [Haernvall 2017]
- native enzyme from plasma of fasted humans by sequential chromatographic steps; Homo sapiens [Nguyen 2004]
- Ni+2-NTA resin chromatography; Archaeoglobus fulgidus [Kim 2008]
- partial; Diabrotica virgifera virgifera [Zhou 2004]
- partially; Avena fatua, Alopecurus myosuroides [Cummins 2001]
- purification of serum PON1 from different bovine breeds namely Swiss Black, Holstein, and Montofon; Bos taurus [Erzengin 2014]
- Q-Sepharose column chromatography; Homo sapiens [Tripathy 2017]
- recombinant enzyme; Homo sapiens, Pseudomonas fluorescens [Brushia 2001, Cheeseman 2004]
- recombinant enzyme is purified by DEAE-cellulose column chromatography, butyl-Sepharose column chromatography, Q-Sepharose column chromatography, and hydroxyapatite column chromatography; Saccharolobus solfataricus [Park 2008]
- recombinant His-tagged enzyme from Escherichia coli; Lacticaseibacillus casei [Fenster 2003]
- recombinant His-tagged enzyme from Escherichia coli, to homogeneity; Lactobacillus helveticus [Fenster 2000]
- the presence of 2.5 mM Ca2+ and 0.1% (w/v) Triton X-100 (as detergent) in the buffers throughout the purification procedure is essential for maintaining the activity of the enzyme. In the absence of calcium and Triton X-100, the enzyme activity is quickly lost; Rattus norvegicus [Rodrigo 2003]
- two A-esterases, difficult to separate; Rattus norvegicus [Pond 1998]

Renaturation:
- enzyme inactivated by metrifonate may be reactivated by pralidoxime; Lumbricus terrestris [Moon 2005]

Application:
- analysis (description of an easy and non-toxic method for large scale phenotyping and activity quantitation of arylesterase); Homo sapiens [Haagen 1992]
- analysis (quantification of arylesterase activity in routine clinical studies by monitoring the formation of acetic acid, upon the hydrolysis of phenyl acetate, using 10 microl of sample. The method accuracy is higher than 90% and intra-assay and inter-assay precisions are 96% and 95%, respectively. The procedure is suitable for use in human serum and heparinized plasma samples, while ethylenediaminetetra-acetic acid containing samples should be avoided); Homo sapiens [Dias 2014]
- analysis (the enzyme has the potential to be used as a catalytic bioscavenger of nerve agents. Insect production of the enzyme may provide a source for both in vitro enzymatic and crystallographic studies and in vivo stability and anti-nerve agent efficacy testing); Homo sapiens [Otto 2010]
- analysis (use of 9-(4-chlorophenyloxycarbonyl)-10-methylacridinium triflate as a substrate for serum PON arylesterase activity assay. The apparent Km value of a serum sample for the substrate is 85 nmol/l, close to the Km value of recombinant human isoform PON1. Recombinant human PON1 in presence of CaCl2 shows at least 7.8 times selectivity over acetylcholinesterase and lipases. The method allows reliable, cost-saving, and specific determination in a buffer of physiological pH); Homo sapiens [Mu 2012]
- drug development resistance of strains to permethrin is associated with elevated levels of enzyme; Aedes aegypti [Flores 2005]
- medicine (PON1 activity is lower in chronic hepatitis patients compared with the control subjects); Homo sapiens [Kilic 2005]
- medicine (PON1 moderately indicates cancer presence and regional metastasis, PON1 activity decreases in gastroesophageal cancers and corresponds to inflammation severity and cancer-related anemia, PON1's arylesterase activity reflects anemia severity, being correlated with hemoglobin, hematocrit, and iron); Homo sapiens [Krzystek-Korpacka 2008]
- medicine (aryl esterase activitiy correlates positively with total antioxidant status, high density lipoprotein and apolipoprotein A-I); Homo sapiens [Karikas 2009]
- medicine (baseline and stimulated ARE activity is significantly lower in patients with chronic liver disease than in controls, serum ARE activity can be a suitable biomarker for the evaluation of the presence and severity of chronic liver damage); Homo sapiens [Keskin 2009]
- medicine (biologic monitoring for AREase status among pesticide handlers may be warranted to identify individuals who are at particularly high risk of organophosphate-related health effect); Homo sapiens [Hofmann 2009]
- medicine (both PON1 bioavailability and catalytic activity are decreased in children with autism spectrum disorders); Homo sapiens [Pasca 2010]
- medicine (diminished paraoxonase and arylesterase activity is associated with particular stage, grade and CA-125 level of ovarian cancer); Homo sapiens [Camuzcuoglu 2009a]
- medicine (enzyme activity is reduced in subjects with type 1 and type 2 diabetes, the enzyme is associated with proteinuria in subjects with type 2 diabetes mellitus, there is an independent inverse association of enzyme mass with cystatin C Aboriginal subjects with type 2 diabetes); Homo sapiens [Connelly 2009]
- medicine (ethanol consumption causes a significant decrease in liver paraoxonase activity. Gallic acid treatment partly restores this decreased paraoxonase activity. A gallic acid dose of 100 mg/kg shows highest restoring effect for paraoxonase activity. The activity of arylesterase is decreased in the ethanol group, but this decrease is not significant. Gallic acid treatment restores the loss of this activity due to ethanol exposure); Rattus norvegicus [Kartkaya 2013]
- medicine (in patients with relapsing-remitting multiple sclerosis, total antioxidant status levels are significantly lower than that of controls. Total oxidant status levels of the patients are higher than that of controls. Paraoxonase PON1 and arylesterase activities of the patients are lower, but not significantly, than those of controls. There is no correlation between serum PON1 activity and oxidaive stress index in patients with relapsing-remitting multiple sclerosis. Endogenousantioxidants may have been exhausted by increased oxidative stress and additional antioxidant treatment might be beneficial for these patients); Homo sapiens [Kirbas 2013]
- medicine (in patients with selective serotonin reuptake inhibitor intoxication, the serum total antioxidant capacity levels and the paraoxonase and arylesterase activities are significantly lower, whereas the serum malondialdehyde levels are significantly higher than in the controls, indicating that decreased paraoxonase PON1 activity and increased oxidative stress represent alternative mechanisms in selective serotonin reuptake inhibitor toxicity); Homo sapiens [Kati 2014]
- medicine (low paraoxonase-I activity in type 2 diabetes mellitus may contribute to increased cardiovascular risk via an effect on enhanced systemic low-grade inflammation); Homo sapiens [Dullaart 2009]
- medicine (paraoxonase 1 significantly protects against sarin and soman exposure in guinea pigs and supports the development of paraoxonase 1 as a catalytic bioscavenger for protection against lethal exposure of chemical warfare nerve agents exposure); Homo sapiens, Oryctolagus cuniculus [Valiyaveettil 2011a]
- medicine (paraoxonase-1 arylesterase activity is an independent predictor of myeloperoxidase levels in overweight patients with or without cardiovascular complications); Homo sapiens [Zsiros 2016]
- medicine (quantification of arylesterase activity in routine clinical studies by monitoring the formation of acetic acid, upon the hydrolysis of phenyl acetate, using 10 microl of sample. The method accuracy is higher than 90% and intra-assay and inter-assay precisions are 96% and 95%, respectively. The procedure is suitable for use in human serum and heparinized plasma samples, while ethylenediaminetetra-acetic acid containing samples should be avoided); Homo sapiens [Dias 2014]
- medicine (serum ARE activity may be a suitable biomarker for identifying the presence and severity of chronic liver injury); Homo sapiens [Keskin 2009]
- medicine (the arylesterase activity of PON1 is affected by critical ischemia of the lower limbs); Homo sapiens [Kasprzak 2009]
- medicine (the lower enzyme activity in metabolic syndrome are considered an independent risk factor for cardiovascular disease); Homo sapiens [Hashemi 2011]
- medicine (use of 9-(4-chlorophenyloxycarbonyl)-10-methylacridinium triflate as a substrate for serum PON arylesterase activity assay. The apparent Km value of a serum sample for the substrate is 85 nmol/l, close to the Km value of recombinant human isoform PON1. Recombinant human PON1 in presence of CaCl2 shows at least 7.8 times selectivity over acetylcholinesterase and lipases. The method allows reliable, cost-saving, and specific determination in a buffer of physiological pH); Homo sapiens [Mu 2012]
- medicine in patients with ankylosing spondylitis with active disease, levels of serum triglycerides, total cholesterol, low denstiy lipoprotein and malondialdehyde are significantly elevated while high density liporpoteon, paraoxonase PON1 and arylesterase ARE levels are lower than those with no active ankylosing spondylitis. Decrease in the PON1/ARE activity leading to generation of oxidative stress may play an important role in the pathogenesis of ankylosing spondylitis. Activity of PON1/ARE in patients with ankylosing spondylitis seems to be strictly correlated with the activity of the inflammatory process; Homo sapiens [Olama 2013]

References:
[Bosmann 1972] Bosmann, H.B. Membrane marker enzymes. Characterization of an arylesterase of guinea pig cerebral cortex utilizing p-nitrophenyl acetate as substrate (1972), Biochim. Biophys. Acta, 276, 180-191.
[Lee 1997] Lee, Y.L.; Chang, R.C.; Shaw, J.F. Facile purification of a C-terminal extended His-tagged Vibrio mimicus arylesterase and characterization of the purified enzyme (1997), J. Am. Oil Chem. Soc., 74, 1371-1376.
[Haagen 1992] Haagen, L.; Brock, A. A new automated method for phenotyping arylesterase (EC 3.1.1.2) based upon inhibition of enzymatic hydrolysis of 4-nitrophenyl acetate by phenyl acetate (1992), Eur. J. Clin. Chem. Clin. Biochem., 30, 391-395.
[Pond 1998] Pond, A.L.; Chambers, H.W.; Coyne, C.P.; Chamers, J.E. Purification of two rat hepatic proteins with A-esterase activity toward chlorpyrifos-oxon and paraoxon (1998), J. Pharmacol. Exp. Ther., 286, 1404-1411.
[Vanhooke 1996] Vanhooke, J.L.; Benning, M.M.; Raushel, F.M.; Holden, H.M. Three-dimensional structure of the zinc-containing phosphotriesterase with the bound substrate analog diethyl 4-methylbenzylphosphonate (1996), Biochemistry, 35, 6020-6025.
[Rodrigo 2003] Rodrigo, L.; Gil, F.; Hernandez, A.F.; Lopez, O.; Pla, A. Identification of paraoxonase 3 in rat liver microsomes: purification and biochemical properties (2003), Biochem. J., 376, 261-268.
[Fenster 2000] Fenster, K.M.; Parkin, K.L.; Steele, J.L. Characterization of an arylesterase from Lactobacillus helveticus CNRZ32 (2000), J. Appl. Microbiol., 88, 572-583.
[Fenster 2003] Fenster, K.M.; Parkin, K.L.; Steele, J.L. Nucleotide sequencing, purification, and biochemical properties of an arylesterase from Lactobacillus casei LILA (2003), J. Dairy Sci., 86, 2547-2557.
[Brushia 2001] Brushia, R.J.; Forte, T.M.; Oda, M.N.; La Du, B.N.; Bielicki, J.K. Baculovirus-mediated expression and purification of human serum paraoxonase 1A (2001), J. Lipid Res., 42, 951-958.
[Cummins 2001] Cummins, I.; Burnet, M.; Edwards, R. Biochemical characterization of esterases active in hydrolysing xenobiotics in wheat and competing weeds (2001), Physiol. Plant., 113, 477-485.
[Lu 2005] Lu, H.; Zhu, J.; Zang, Y.; Ze, Y.; Qin, J. Cloning, high level expression of human paraoxonase-3 in Sf9 cells and pharmacological characterization of its product (2005), Biochem. Pharmacol., 70, 1019-1025.
[Nguyen 2004] Nguyen, S.D.; Sok, D.E. Effect of 3,4-dihydroxyphenylalanine on Cu2+-induced inactivation of HDL-associated paraoxonase1 and oxidation of HDL; inactivation of paraoxonase1 activity independent of HDL lipid oxidation (2004), Free Radic. Res., 38, 969-976.
[Draganov 2005] Draganov, D.I.; Teiber, J.F.; Speelman, A.; Osawa, Y.; Sunahara, R.; La Du, B.N. Human paraoxonases (PON1, PON2, and PON3) are lactonases with overlapping and distinct substrate specificities (2005), J. Lipid Res., 46, 1239-1247.
[Harel 2004] Harel, M.; Aharoni, A.; Gaidukov, L.; Brumshtein, B.; Khersonsky, O.; Meged, R.; Dvir, H.; Ravelli, R.B.G.; McCarthy, A.; Toker, L.; Silman, I.; Sussman, J.L.; Tawfik, D.S. Structure and evolution of the serum paraoxonase family of detoxifying and anti-atherosclerotic enzymes (2004), Nat. Struct. Mol. Biol., 11, 412-419.
[Aharoni 2004] Aharoni, A.; Gaidukov, L.; Yagur, S.; Toker, L.; Silman, I.; Tawfik, D.S. Directed evolution of mammalian paraoxonases PON1 and PON3 for bacterial expression and catalytic specialization (2004), Proc. Natl. Acad. Sci. USA, 101, 482-487.
[Roodveldt 2005] Roodveldt, C.; Tawfik, D.S. Directed evolution of phosphotriesterase from Pseudomonas diminuta for heterologous expression in Escherichia coli results in stabilization of the metal-free state (2005), Protein Eng. Des. Sel., 18, 51-58.
[Cheeseman 2004] Cheeseman, J.D.; Tocilj, A.; Park, S.; Schrag, J.D.; Kazlauskas, R.J. Structure of an aryl esterase from Pseudomonas fluorescens (2004), Acta Crystallogr. Sect. D, 60, 1237-1243.
[Zhou 2004] Zhou, X.; Scharf, M.E.; Sarath, G.; Meinke, L.J.; Chandler, L.D.; Siegfried, B.D. Partial purification and characterization of a methyl-parathion resistance-associated general esterase in Diabrotica virgifera virgifera (Coleoptera: Chrysomelidae) (2004), Pestic. Biochem. Physiol., 78, 114-125.
[Flores 2005] Flores, A.E.; Albeldano-Vazquez, W.; Salas, I.F.; Badii, M.H.; Becerra, H.L.; Garcia, G.P.; Fuentes, S.L.; Brogdon, W.G.; Black, W.C.I.V.; Beaty, B. Elevated a-esterase levels associated with permethrin tolerance in Aedes aegypti (L.) from Baja California, Mexico (2005), Pestic. Biochem. Physiol., 82, 66-78.
[Lu 2006] Lu, H.; Zhu, J.; Zang, Y.; Ze, Y.; Qin, J. Cloning, purification, and refolding of human paraoxonase-3 expressed in Escherichia coli and its characterization (2006), Protein Expr. Purif., 46, 92-99.
[Moon 2005] Moon, A.P.; Smith, T.J. Organophosphate inhibition of an arylesterase from Lumbricus terrestris and reversal by pralidoxime (2005), Soil Biol. Biochem., 37, 1211-1213.
[Kilic 2005] Kilic, S.S.; Aydin, S.; Kilic, N.; Erman, F.; Celik, I. Serum arylesterase and paraoxonase activity in patients with chronic hepatitis (2005), World J. Gastroenterol., 11, 7351-7354.
[Sirivarasai 2007] Sirivarasai, J.; Kaojarern, S.; Yoovathaworn, K.; Sura, T. Paraoxonase (PON1) polymorphism and activity as the determinants of sensitivity to organophosphates in human subjects (2007), Chem. Biol. Interact., 168, 184-192.
[Renault 2006] Renault, F.; Chabriere, E.; Andrieu, J.; Dublet, B.; Masson, P.; Rochu, D. Tandem purification of two HDL-associated partner proteins in human plasma, paraoxonase (PON1) and phosphate binding protein (HPBP) using hydroxyapatite chromatography (2006), J. Chromatogr. B, 836, 15-21.
[Kanamori-Kataoka 2009] Kanamori-Kataoka, M.; Seto, Y. Paraoxonase activity against nerve gases measured by capillary electrophoresis and characterization of human serum paraoxonase (PON1) polymorphism in the coding region (Q192R) (2009), Anal. Biochem., 385, 94-100.
[Krzystek-Korpacka 2008] Krzystek-Korpacka, M.; Boehm, D.; Matusiewicz, M.; Diakowska, D.; Grabowski, K.; Gamian, A. Paraoxonase 1 (PON1) status in gastroesophageal malignancies and associated paraneoplastic syndromes - connection with inflammation (2008), Clin. Biochem., 41, 804-811.
[Kasprzak 2009] Kasprzak, M.; Iskra, M.; Majewski, W.; Wielkoszynski, T. Arylesterase and paraoxonase activity of paraoxonase (PON1) affected by ischemia in the plasma of patients with arterial occlusion of the lower limbs (2009), Clin. Biochem., 42, 50-56.
[Dullaart 2009] Dullaart, R.P.; de Vries, R.; Sluiter, W.J.; Voorbij, H.A. High plasma C-reactive protein (CRP) is related to low paraoxonase-I (PON-I) activity independently of high leptin and low adiponectin in type 2 diabetes mellitus (2009), Clin. Endocrinol. (Oxf.), 70, 221-226.
[Liu 2008] Liu, Y.; Mackness, B.; Mackness, M. Comparison of the ability of paraoxonases 1 and 3 to attenuate the in vitro oxidation of low-density lipoprotein and reduce macrophage oxidative stress (2008), Free Radic. Biol. Med., 45, 743-748.
[Chang 2008] Chang, P.; Long, D.; Sun, Q.; Wang, Q.; Bu, Y.; Wu, Y. Identification and characterization of a splice variant of the catalytic domain of mouse NTE-related esterase (2008), Gene, 417, 43-50.
[Camuzcuoglu 2009a] Camuzcuoglu, H.; Arioz, D.T.; Toy, H.; Kurt, S.; Celik, H.; Erel, O. Serum paraoxonase and arylesterase activities in patients with epithelial ovarian cancer (2009), Gynecol. Oncol., 112, 481-485.
[Keskin 2009] Keskin, M.; Dolar, E.; Dirican, M.; Kiyici, M.; Yilmaz, Y.; Gurel, S.; Nak, S.G.; Erdinc, S.; Gulten, M. Baseline and salt-stimulated paraoxonase and arylesterase activities in patients with chronic liver disease: Relation with disease severity (2009), Intern. Med. J., 39, 243-248.
[Park 2008] Park, Y.J.; Yoon, S.J.; Lee, H.B. A novel thermostable arylesterase from the archaeon Sulfolobus solfataricus P1: purification, characterization, and expression (2008), J. Bacteriol., 190, 8086-8095.
[Pasca 2010] Pasca, S.P.; Dronca, E.; Nemes, B.; Kaucsar, T.; Endreffy, E.; Iftene, F.; Benga, I.; Cornean, R.; Dronca, M. Paraoxonase 1 activities and polymorphisms in autism spectrum disorders (2010), J. Cell. Mol. Med., 14, 600-607.
[Stoltz 2008] Stoltz, D.A.; Ozer, E.A.; Taft, P.J.; Barry, M.; Liu, L.; Kiss, P.J.; Moninger, T.O.; Parsek, M.R.; Zabner, J. Drosophila are protected from Pseudomonas aeruginosa lethality by transgenic expression of paraoxonase-1 (2008), J. Clin. Invest., 118, 3123-3131.
[Moren 2008] Moren, X.; Deakin, S.; Liu, M.L.; Taskinen, M.R.; James, R.W. HDL subfraction distribution of paraoxonase-1 and its relevance to enzyme activity and resistance to oxidative stress (2008), J. Lipid Res., 49, 1246-1253.
[Connelly 2009] Connelly, P.W.; Zinman, B.; Maguire, G.F.; Mamakeesick, M.; Harris, S.B.; Hegele, R.A.; Retnakaran, R.; Hanley, A.J. Association of the novel cardiovascular risk factors paraoxonase 1 and cystatin C in type 2 diabetes (2009), J. Lipid Res., 50, 1216-1222.
[Kim 2008] Kim, S.B.; Lee, W.; Ryu, Y.W. Cloning and characterization of thermostable esterase from Archaeoglobus fulgidus (2008), J. Microbiol., 46, 100-107.
[Stevens 2008] Stevens, R.C.; Suzuki, S.M.; Cole, T.B.; Park, S.S.; Richter, R.J.; Furlong, C.E. Engineered recombinant human paraoxonase 1 (rHuPON1) purified from Escherichia coli protects against organophosphate poisoning (2008), Proc. Natl. Acad. Sci. USA, 105, 12780-12784.
[Karikas 2009] Karikas, G.A.; Schulpis, K.H.; Bartzeliotou, A.; Regoutas, S.; Thanopoulou, C.; Papaevangelou, V.; Giannoulia-Karantana, A.; Papassotiriou, I.; Fytou-Pallikari, A. Early effects of sodium valproate monotherapy on serum paraoxonase/arylesterase activities (2009), Scand. J. Clin. Lab. Invest., 69, 31-35.
[Nguyen 2009] Nguyen, S.D.; Hung, N.D.; Cheon-Ho, P.; Ree, K.M.; Dai-Eun, S. Oxidative inactivation of lactonase activity of purified human paraoxonase 1 (PON1) (2009), Biochim. Biophys. Acta, 1790, 155-160.
[Hofmann 2009] Hofmann, J.; Keifer, M.; Furlong, C.; De Roos, A.; Farin, F.; Fenske, R.; van Belle, G.; Checkoway, H. Serum cholinesterase inhibition in relation to paraoxonase-1 (PON1) status among organophosphate-Exposed agricultural pesticide handlers (2009), Environ. Health Perspect., 117, 1402-1408.
[Samra 2010] Samra, Z.Q.; Shabir, S.; Rehmat, Z.; Zaman, M.; Nazir, A.; Dar, N.; Athar, M.A. Synthesis of cholesterol-conjugated magnetic nanoparticles for purification of human paraoxonase 1 (2010), Appl. Biochem. Biotechnol., 162, 671-686.
[Otto 2010] Otto, T.C.; Kasten, S.A.; Kovaleva, E.; Liu, Z.; Buchman, G.; Tolosa, M.; Davis, D.; Smith, J.R.; Balcerzak, R.; Lenz, D.E.; Cerasoli, D.M. Purification and characterization of functional human paraoxonase-1 expressed in Trichoplusia ni larvae (2010), Chem. Biol. Interact., 187, 388-392.
[Hwang 2010] Hwang, H.; Kim, S.; Yoon, S.; Ryu, Y.; Lee, S.Y.; Kim, T.D. Characterization of a novel oligomeric SGNH-arylesterase from Sinorhizobium meliloti 1021 (2010), Int. J. Biol. Macromol., 46, 145-152.
[Renault 2010] Renault, F.; Carus, T.; Clery-Barraud, C.; Elias, M.; Chabriere, E.; Masson, P.; Rochu, D. Integrative analytical approach by capillary electrophoresis and kinetics under high pressure optimized for deciphering intrinsic and extrinsic cofactors that modulate activity and stability of human paraoxonase (PON1) (2010), J. Chromatogr. B Analyt. Technol. Biomed. Life Sci., 878, 1346-1355.
[Hwang 2011] Hwang, H.; Kim, S.; Park, S.; Ngo, T.D.; Kim, K.K.; Kim, T.D. Crystallization and diffraction analysis of Sm23: an SGNH-family arylesterase from Sinorhizobium meliloti 1021 (2011), Acta Crystallogr. Sect. F, 67, 572-574.
[Wang 2011] Wang, G.; Meng, K.; Luo, H.; Wang, Y.; Huang, H.; Shi, P.; Pan, X.; Yang, P.; Yao, B. Molecular cloning and characterization of a novel SGNH arylesterase from the goat rumen contents (2011), Appl. Microbiol. Biotechnol., 91, 1561-1570.
[Valiyaveettil 2010] Valiyaveettil, M.; Alamneh, Y.; Biggemann, L.; Soojhawon, I.; Doctor, B.P.; Nambiar, M.P. Efficient hydrolysis of the chemical warfare nerve agent tabun by recombinant and purified human and rabbit serum paraoxonase 1 (2010), Biochem. Biophys. Res. Commun., 403, 97-102.
[Valiyaveettil 2011a] Valiyaveettil, M.; Alamneh, Y.; Rezk, P.; Biggemann, L.; Perkins, M.W.; Sciuto, A.M.; Doctor, B.P.; Nambiar, M.P. Protective efficacy of catalytic bioscavenger, paraoxonase 1 against sarin and soman exposure in guinea pigs (2011), Biochem. Pharmacol., 81, 800-809.
[Hashemi 2011] Hashemi, M.; Kordi-Tamandani, D.M.; Sharifi, N.; Moazeni-Roodi, A.; Kaykhaei, M.A.; Narouie, B.; Torkmanzehi, A. Serum paraoxonase and arylesterase activities in metabolic syndrome in Zahedan, southeast Iran (2011), Eur. J. Endocrinol., 164, 219-222.
[Bayrak 2011] Bayrak, A.; Bayrak, T.; Demirpence, E.; Kilinc, K. Differential hydrolysis of homocysteine thiolactone by purified human serum (192)Q and (192)R PON1 isoenzymes (2011), J. Chromatogr. B, 879, 49-55.
[Valiyaveettil 2011b] Valiyaveettil, M.; Alamneh, Y.; Biggemann, L.; Soojhawon, I.; Farag, H.A.; Agrawal, P.; Doctor, B.P.; Nambiar, M.P. In vitro efficacy of paraoxonase 1 from multiple sources against various organophosphates (2011), Toxicol. In Vitro, 25, 905-913.
[Hiblot 2012] Hiblot, J.; Gotthard, G.; Chabriere, E.; Elias, M. Structural and enzymatic characterization of the lactonase SisLac from Sulfolobus islandicus (2012), PLoS One, 7, e47028.
[Dias 2014] Dias, C.; Batuca, J.; Marinho, A.; Caixas, U.; Monteiro, E.; Antunes, A.; Pereira, S. Quantification of the arylesterase activity of paraoxonase-1 in human blood (2014), Anal. Methods, 6, 289-294.
[Erzengin 2014] Erzengin, M.; Demir, D.; Arslan, M.; Sinan, S. Purification and characterization of paraoxonase 1 (PON1) from Swiss Black, Holstein, and Montofon bovines (2014), Appl. Biochem. Biotechnol., 173, 1597-1606.
[Bajaj 2014] Bajaj, P.; Aggarwal, G.; Tripathy, R.K.; Pande, A.H. Interplay between amino acid residues at positions 192 and 115 in modulating hydrolytic activities of human paraoxonase 1 (2014), Biochimie, 105, 202-210.
[Kartkaya 2013] Kartkaya, K.; Oglakci, A.; sentuerk, H.; Bayramoglu, G.; Canbek, M.; Kanbak, G. Investigation of the possible protective role of gallic acid on paraoxanase and arylesterase activities in livers of rats with acute alcohol intoxication (2013), Cell Biochem. Funct., 31, 208-213.
[Navarro-Gonzalez 2012] Navarro-Gonzalez, I.; Sanchez-Ferrer, A.; Garcia-Carmona, F. Molecular characterization of a novel arylesterase from the wine-associated acetic acid bacterium Gluconobacter oxidans 621H (2012), J. Agric. Food Chem., 60, 10789-10795.
[Esteban-Torres 2014] Esteban-Torres, M.; Barcenilla, J.M.; Mancheno, J.M.; de las Rivas, B.; Munoz, R. Characterization of a versatile arylesterase from Lactobacillus plantarum active on wine esters (2014), J. Agric. Food Chem., 62, 5118-5125.
[Kallnik 2014] Kallnik, V.; Bunescu, A.; Sayer, C.; Bräsen, C.; Wohlgemuth, R.; Littlechild, J.; Siebers, B. Characterization of a phosphotriesterase-like lactonase from the hyperthermoacidophilic crenarchaeon Vulcanisaeta moutnovskia (2014), J. Biotechnol., 190, 11-17.
[Kirbas 2013] Kirbas, A.; Kirbas, S.; Anlar, O.; Efe, H.; Yilmaz, A. Serum paraoxonase and arylesterase activity and oxidative status in patients with multiple sclerosis (2013), J. Clin. Neurosci., 20, 1106-1109.
[Kati 2014] Kati, C.; Karadas, S.; Aslan, M.; Gonullu, H.; Duran, L.; Demir, H. Serum paraoxonase and arylesterase activities and oxidative stress levels in patients with SSRI intoxication (2014), J. Membr. Biol., 247, 17-21.
[Olama 2013] Olama, S.M.; Elarman, M.M. Evaluation of paraoxonase and arylesterase activities in Egyptian patients with ankylosing spondylitis (2013), Rheumatol. Int., 33, 1487-1494.
[Mu 2012] Mu, X.; Yu, N.; Wang, C.; Zou, X.; Abulimite, Z.; Xia, Z. Evaluation of a new substrate for measurement of serum PON arylesterase activity (2012), Talanta, 88, 711-716.
[Tripathy 2017] Tripathy, R.K.; Aggarwal, G.; Bajaj, P.; Kathuria, D.; Bharatam, P.V.; Pande, A.H. Towards understanding the catalytic mechanism of human paraoxonase 1 experimental and in silico mutagenesis studies (2017), Appl. Biochem. Biotechnol., 182, 1642-1662 .
[Inmaculada 2016] Inmaculada, N.; Francisco, G. Characterization of cross-linked immobilized arylesterase from Gluconobacter oxydans 621H with activity toward cephalosporin C and 7-aminocephalosporanic acid (2016), Biotechnol. Prog., 32, 36-42 .
[Le 2015] Le, Q.A.; Chang, R.; Kim, Y.H. Rational design of paraoxonase 1 (PON1) for the efficient hydrolysis of organophosphates (2015), Chem. Commun. (Camb.), 51, 14536-14539 .
[Zsiros 2016] Zsiros, N.; Koncsos, P.; Lorincz, H.; Seres, I.; Katko, M.; Szentpeteri, A.; Varga, V.E.; Fueloep, P.; Paragh, G.; Harangi, M. Paraoxonase-1 arylesterase activity is an independent predictor of myeloperoxidase levels in overweight patients with or without cardiovascular complications (2016), Clin. Biochem., 49, 862-867 .
[Bizon 2018] Bizon, A.; Milnerowicz, H. The effect of divalent metal chelators and cadmium on serum phosphotriesterase, lactonase and arylesterase activities of paraoxonase 1 (2018), Environ. Toxicol. Pharmacol., 58, 77-83 .
[Haernvall 2017] Haernvall, K.; Zitzenbacher, S.; Yamamoto, M.; Schick, M.B.; Ribitsch, D.; Guebitz, G.M. A new arylesterase from Pseudomonas pseudoalcaligenes can hydrolyze ionic phthalic polyesters (2017), J. Biotechnol., 257, 70-77 .